Pathway figure: Methionine perception in yeast
Paper: Sensing and Signaling of Methionine Metabolism. Linda Lauinger, et al. Metabolites. 2021 Feb;11(2):83. PMC7912243, F2

Caption: Methionine perception in yeast. (A) Blue box: The E3 ubiquitin ligase SCFMet30 is the center of the response to methionine starvation and heavy metal (cadmium) stress in yeast. The most critical substrates of the E3 ligase are the transcriptional activator Met4 and the cell cycle inhibitor Met32. Together they orchestrate the transcriptional response program during nutritional or heavy metal stress, however through profoundly distinct mechanisms. (B) Green box: Under normal growth conditions Met4 is ubiquitinylated by SCFMet30. The attached K48 linked ubiquitin chain does not lead to the degradation of Met4. Instead, Met4 is kept in a stable and transcriptionally inactive state. Met4 is also a substrate receptor for the cell cycle inhibitor Met32. Met4 recruits Met32 to SCFMet30 to catalyze the ubiquitylation and subsequent degradation of the cell cycle inhibitor via the 26S proteasome pathway to ensure proliferation. (C) Yellow box: Under normal growth conditions, high levels of methionine and metabolites promote a stable Met4 complex with the E3 ligase via the F-box protein Met30. Low methionine or SAM levels lead to the dissociation of SCFMet30 from its substrate Met4. (D) Red box: Under methionine or SAM starvation conditions, a change in Met4 ubiquitin chain topology is induced from K48 to K11 linkage, allowing the association of the transcriptional coactivator complex mediator with Met4. After this initiation step, Met4 is deubiquitylated (DUB) and phosphorylated (P-lation). The now active Met4 drives starts a transcriptional (TK) response program that drives genes to restore SAM levels. Dissociation of Met4 in turn also blocks ubiquitylation of Met32, leading to its stabilization. Accumulation of Met32 triggers a cell cycle arrest. Once sulfur containing metabolites are restored binding between SCFMet30 and its substrates is promoted. Met4 and Met32 get re-ubiquitylated resulting in transcriptional inactivation and degradation respectively. The cell cycle arrest is terminated and proliferation can progress.
